(Glc)6
KEGG glycan G07090

Properties
* Mass: 990.9
* Composition: (Glc)6

Cross-references
* CCSD
* GlyTouCan: G56901CH
* JCGGDB: JCGG-STR028712
